Source: MetaCyc pathway diagram

Processes:
1. DHAP + H+ + NAD(P)H => sn-glycerol 3-phosphate + NAD(P)+
   catalysed by: GpsA
2. an acyl-CoA + sn-glycerol 3-phosphate => coenzyme A + a 1-acyl-sn-glycerol 3-phosphate
   catalysed by: YBL011W; PlsB [plasma membrane] (needs or is activated by Mg2+ [plasma membrane], spermidine [plasma membrane]) (inhibited by diacetyl [plasma membrane], coenzyme A [plasma membrane], L-glyceraldehyde 3-phosphate [plasma membrane], 3,4,-dihydroxybutylphosphonate [plasma membrane], phosphate [plasma membrane], phenylglyoxal [plasma membrane], DL-glyceraldehyde 3-phosphate [plasma membrane], holo-[acyl-carrier protein] [plasma membrane], 1,3-propanediol-P [plasma membrane], DHAP [plasma membrane], ethyleneglycol phosphate [plasma membrane]); YKR067W; At1g02390; glycerol-3-phosphate O-acyltransferase
3. an acyl-CoA + a 1-acyl-sn-glycerol 3-phosphate => coenzyme A + a 1,2-diacyl-sn-glycerol 3-phosphate
   catalysed by: 1-acyl-sn-glycerol-3-phosphate acyltransferase epsilon [membrane]; LAT1; 1-acyl-sn-glycerol-3-phosphate acyltransferase gamma; lysophosphatidate acyltransferase; 1-acyl-sn-glycerol-3-phosphate acyltransferase alpha [endoplasmic reticulum membrane]; YDL052C; 1-acyl-sn-glycerol-3-phosphate acyltransferase beta [membrane]; LAT2; 1-acyl-sn-glycerol-3-phosphate acyltransferase delta; PlsC [plasma membrane]
4. a 1,2-diacyl-sn-glycerol 3-phosphate + H+ + CTP => diphosphate + a CDP-diacylglycerol
   catalysed by: CDP-diacylglycerol synthase [mitochondrial inner membrane]; CDS 1 [membrane]; CdsA [plasma membrane]; phosphatidate cytidylyltransferase / phytol kinase [chloroplast membrane]; CDP-diacylglycerol synthase [membrane]; CdsA; CDS 2 [mitochondrial inner membrane]
5. a CDP-diacylglycerol + sn-glycerol 3-phosphate => CMP + H+ + 1-(3-sn-phosphatidyl)-sn-glycerol 3-phosphate
   catalysed by: phosphatidylglycerolphosphate synthase (needs or is activated by Mn2+, Triton X-100) (inhibited by Ca2+); PgsA [plasma membrane] (needs or is activated by Mg2+ [plasma membrane]) (inhibited by sn-glycerol 3-phosphate [plasma membrane], L-glyceraldehyde 3-phosphate [plasma membrane], Ca2+ [plasma membrane], a CDP-diacylglycerol [plasma membrane]); mitochondrial CDP-diacylglycerol--glycerol-3-phosphate 3-phosphatidyltransferase; phosphatidylglycerolphosphate synthase [mitochondrion] (needs or is activated by Mn2+ [mitochondrion], Triton X-100 [mitochondrion]); PgsA; PGPS1 (needs or is activated by Mn2+ [chloroplast], Triton X-100 [chloroplast]) (inhibited by Ca2+ [chloroplast])
6. 1-(3-sn-phosphatidyl)-sn-glycerol 3-phosphate + H2O => an L-1-phosphatidyl-sn-glycerol + phosphate
   catalysed by: PgpB; PgpB [plasma membrane]; PgpC [plasma membrane] (needs or is activated by Mg2+ [plasma membrane]) (inhibited by NaF [plasma membrane], phosphate [plasma membrane], Hg2+ [plasma membrane]); phosphatidylglycerolphosphate phosphatase [mitochondrion] (needs or is activated by Mg2+ [mitochondrion]) (inhibited by Mn2+ [mitochondrion], Triton X-100 [mitochondrion]); PgpA [plasma membrane]

The pathway described above is: phosphatidylglycerol biosynthesis II

Identifier: PWY4FS-8
